Text mining of the figure suggests these Homo sapiens genes: TLR4, MYD88, TNF

Caption: Botanical drugs-mediated immunomodulation through LPS/TLR4 signaling. Botanical drugs and metabolites against MASLD by regulating intestinal immunity through LPS/TLR4 signaling pathway. The figure was created using Figdraw
Paper: Gut microbiota modulation by Traditional Chinese Medicine: a translational strategy for metabolic dysfunction-associated steatotic liver disease. Ting Zhou, et al. Front Pharmacol. 2025;16(NA). PMC12185430, F3
Pathway figure: Botanical drugs-mediated immunomodulation through LPS/TLR4 signaling
